herbacetin
Rattus norvegicus, Comparative Toxicogenomics Database, MeSH C581534

Interactions in context:
- herbacetin inhibits the reaction [Cyclophosphamide results in increased expression of BAX mRNA] (PMID 36198566)
- herbacetin inhibits the reaction [Cyclophosphamide results in decreased expression of BCL2 mRNA] (PMID 36198566)
- herbacetin inhibits the reaction [Cyclophosphamide results in increased expression of CASP3 mRNA] (PMID 36198566)
- herbacetin inhibits the reaction [Cyclophosphamide results in decreased activity of CAT protein] (PMID 36198566)
- herbacetin inhibits the reaction [Cyclophosphamide results in decreased activity of GSR protein] (PMID 36198566)
- herbacetin inhibits the reaction [Cyclophosphamide results in increased expression of HAVCR1 protein] (PMID 36198566)
- herbacetin inhibits the reaction [Cyclophosphamide results in decreased activity of IDH protein] (PMID 36198566)
- herbacetin inhibits the reaction [Cyclophosphamide results in increased expression of IL1B protein] (PMID 36198566)
- herbacetin inhibits the reaction [Cyclophosphamide results in increased expression of IL6 protein] (PMID 36198566)
- herbacetin inhibits the reaction [Cyclophosphamide results in increased expression of LCN2 protein] (PMID 36198566)
- herbacetin inhibits the reaction [Cyclophosphamide results in increased expression of NOS2 protein] (PMID 36198566)
- herbacetin inhibits the reaction [Cyclophosphamide results in increased expression of PTGS2 protein] (PMID 36198566)
- herbacetin inhibits the reaction [Cyclophosphamide results in increased expression of TNF protein] (PMID 36198566)

Effects on cell and tissue processes:
- herbacetin inhibits the reaction [[Cyclophosphamide affects creatinine metabolic process] which results in increased abundance of Creatinine], in Kidney (PMID 36198566)
- herbacetin inhibits the reaction [Cyclophosphamide results in decreased cytochrome-c oxidase activity], in Kidney, Mitochondria (PMID 36198566)
- herbacetin inhibits the reaction [Cyclophosphamide results in decreased glutathione peroxidase activity], in Kidney (PMID 36198566)
- herbacetin inhibits the reaction [Cyclophosphamide results in increased leukocyte migration involved in inflammatory response], in Kidney (PMID 36198566)
- herbacetin inhibits the reaction [[Cyclophosphamide results in increased lipid oxidation] which results in increased abundance of Malondialdehyde], in Kidney (PMID 36198566)
- herbacetin inhibits the reaction [Cyclophosphamide results in decreased malate dehydrogenase activity], in Kidney (PMID 36198566)
- herbacetin inhibits the reaction [[Cyclophosphamide affects regulation of mitochondrial membrane potential] which results in increased membrane depolarization], in Kidney, Mitochondria (PMID 36198566)
- herbacetin inhibits the reaction [Cyclophosphamide results in increased membrane depolarization], in Kidney, Mitochondria (PMID 36198566)
- herbacetin inhibits the reaction [Cyclophosphamide results in decreased NADH dehydrogenase (ubiquinone) activity], in Kidney, Mitochondria (PMID 36198566)
- herbacetin inhibits the reaction [Cyclophosphamide results in decreased oxoglutarate dehydrogenase (succinyl-transferring) activity], in Kidney (PMID 36198566)
- herbacetin inhibits the reaction [[Cyclophosphamide results in increased reactive oxygen species metabolic process] which results in increased abundance of Reactive Oxygen Species], in Kidney (PMID 36198566)
- herbacetin inhibits the reaction [Cyclophosphamide affects regulation of mitochondrial membrane potential], in Kidney, Mitochondria (PMID 36198566)
- herbacetin inhibits the reaction [Cyclophosphamide results in decreased succinate dehydrogenase activity], in Kidney (PMID 36198566)
- herbacetin inhibits the reaction [Cyclophosphamide results in decreased succinate dehydrogenase (ubiquinone) activity], in Kidney, Mitochondria (PMID 36198566)
- herbacetin inhibits the reaction [Cyclophosphamide results in decreased superoxide dismutase activity], in Kidney (PMID 36198566)
- herbacetin inhibits the reaction [Cyclophosphamide results in decreased ubiquinol-cytochrome-c reductase activity], in Kidney, Mitochondria (PMID 36198566)
- herbacetin inhibits the reaction [[Cyclophosphamide affects urea metabolic process] which results in increased abundance of Urea], in Kidney (PMID 36198566)
